Opening of G protein gated inward rectifying K channels leads to hyperpolarisation, neuron
Key event relationship 1565, AOP-Wiki
Upstream event: Opening of G protein gated inward rectifying K channels
Downstream event: hyperpolarisation, neuron

Part of:
- Mu Opioid Receptor Agonism leading to Analgesia via K Channel Opening (AOP 233)
- Serotonin 1A Receptor Agonism leading to Anti-depressant Activity via K Channel Opening (AOP 235)